2-methyl-2H-pyrazole-3-carboxylic acid (2-methyl-4-o-tolylazophenyl)amide
Rattus norvegicus, Comparative Toxicogenomics Database, MeSH C511621

Interactions in context:
- 2-methyl-2H-pyrazole-3-carboxylic acid (2-methyl-4-o-tolylazophenyl)amide inhibits the reaction [2,3,7,8-tetrachlorodibenzofuran binds to and results in increased activity of AHR protein] (PMID 20634293)
- 2-methyl-2H-pyrazole-3-carboxylic acid (2-methyl-4-o-tolylazophenyl)amide inhibits the reaction [3,4,3',4'-tetrachlorobiphenyl binds to and results in increased activity of AHR protein] (PMID 20634293)
- 2-methyl-2H-pyrazole-3-carboxylic acid (2-methyl-4-o-tolylazophenyl)amide inhibits the reaction [3,4,5,3',4'-pentachlorobiphenyl binds to and results in increased activity of AHR protein] (PMID 20634293)
- 2-methyl-2H-pyrazole-3-carboxylic acid (2-methyl-4-o-tolylazophenyl)amide inhibits the reaction [rutecarpine binds to AHR protein] (PMID 19853001)
- 2-methyl-2H-pyrazole-3-carboxylic acid (2-methyl-4-o-tolylazophenyl)amide inhibits the reaction [Tetrachlorodibenzodioxin binds to and results in increased activity of AHR protein] (PMID 20634293)
- [2-methyl-2H-pyrazole-3-carboxylic acid (2-methyl-4-o-tolylazophenyl)amide results in decreased activity of AHR protein] inhibits the reaction [Tetrachlorodibenzodioxin results in increased expression of CYP1A1 protein] (PMID 23196670)
- AHR gene mutant form results in decreased susceptibility to 2-methyl-2H-pyrazole-3-carboxylic acid (2-methyl-4-o-tolylazophenyl)amide (PMID 27590929)
- 2-methyl-2H-pyrazole-3-carboxylic acid (2-methyl-4-o-tolylazophenyl)amide inhibits the reaction [Tetrachlorodibenzodioxin results in increased expression of AREG mRNA] (PMID 23196670)
- 2-methyl-2H-pyrazole-3-carboxylic acid (2-methyl-4-o-tolylazophenyl)amide inhibits the reaction [Tetrachlorodibenzodioxin results in increased expression of BTG2 mRNA] (PMID 23196670)
- 2-methyl-2H-pyrazole-3-carboxylic acid (2-methyl-4-o-tolylazophenyl)amide inhibits the reaction [Tetrachlorodibenzodioxin results in increased expression of CCN2 mRNA] (PMID 23196670)
- 2-methyl-2H-pyrazole-3-carboxylic acid (2-methyl-4-o-tolylazophenyl)amide inhibits the reaction [N-(1,3-dimethylbutyl)-N'-phenyl-p-phenylenediamine quinone results in increased expression of CDKN1A protein] (PMID 38604309)
- 2-methyl-2H-pyrazole-3-carboxylic acid (2-methyl-4-o-tolylazophenyl)amide inhibits the reaction [3,4,5,3',4'-pentachlorobiphenyl results in increased expression of CYP1A1 mRNA] (PMID 26396156)
- 2-methyl-2H-pyrazole-3-carboxylic acid (2-methyl-4-o-tolylazophenyl)amide inhibits the reaction [Benzo(a)pyrene results in increased expression of CYP1A1 mRNA] (PMID 25489928)
- 2-methyl-2H-pyrazole-3-carboxylic acid (2-methyl-4-o-tolylazophenyl)amide inhibits the reaction [isovitexin results in increased expression of CYP1A1 protein] (PMID 37263555)
- 2-methyl-2H-pyrazole-3-carboxylic acid (2-methyl-4-o-tolylazophenyl)amide inhibits the reaction [laquinimod analog results in increased expression of CYP1A1 protein] (PMID 29908305)
- 2-methyl-2H-pyrazole-3-carboxylic acid (2-methyl-4-o-tolylazophenyl)amide inhibits the reaction [N-(1,3-dimethylbutyl)-N'-phenyl-p-phenylenediamine quinone results in increased expression of CYP1A1 mRNA] (PMID 38604309)
- 2-methyl-2H-pyrazole-3-carboxylic acid (2-methyl-4-o-tolylazophenyl)amide inhibits the reaction [rutecarpine binds to CYP1A1 promoter] (PMID 19853001)
- 2-methyl-2H-pyrazole-3-carboxylic acid (2-methyl-4-o-tolylazophenyl)amide inhibits the reaction [Tetrachlorodibenzodioxin results in increased expression of CYP1A1 mRNA] (PMID 21835239, 23196670, 29738842)
- 2-methyl-2H-pyrazole-3-carboxylic acid (2-methyl-4-o-tolylazophenyl)amide inhibits the reaction [Tetrachlorodibenzodioxin results in increased expression of CYP1A1 protein] (PMID 19520675, 29908305)
- 2-methyl-2H-pyrazole-3-carboxylic acid (2-methyl-4-o-tolylazophenyl)amide inhibits the reaction [Benzo(a)pyrene results in increased expression of CYP1B1 mRNA] (PMID 26086121)
- 2-methyl-2H-pyrazole-3-carboxylic acid (2-methyl-4-o-tolylazophenyl)amide inhibits the reaction [N-(1,3-dimethylbutyl)-N'-phenyl-p-phenylenediamine quinone results in increased expression of CYP1B1 mRNA] (PMID 38604309)
- 2-methyl-2H-pyrazole-3-carboxylic acid (2-methyl-4-o-tolylazophenyl)amide inhibits the reaction [Tetrachlorodibenzodioxin results in increased expression of CYP1B1 mRNA] (PMID 23196670, 29738842)
- 2-methyl-2H-pyrazole-3-carboxylic acid (2-methyl-4-o-tolylazophenyl)amide inhibits the reaction [Vehicle Emissions results in increased expression of CYP1B1 protein] (PMID 21867498)
- 2-methyl-2H-pyrazole-3-carboxylic acid (2-methyl-4-o-tolylazophenyl)amide inhibits the reaction [[2-methyl-2H-pyrazole-3-carboxylic acid (2-methyl-4-o-tolylazophenyl)amide co-treated with Phenobarbital] results in increased expression of CYP2B1 mRNA] (PMID 25489928)
- 2-methyl-2H-pyrazole-3-carboxylic acid (2-methyl-4-o-tolylazophenyl)amide inhibits the reaction [Tetrachlorodibenzodioxin results in increased expression of FOXQ1 mRNA] (PMID 23196670)
- 2-methyl-2H-pyrazole-3-carboxylic acid (2-methyl-4-o-tolylazophenyl)amide inhibits the reaction [Tetrachlorodibenzodioxin results in increased expression of FOXQ1 protein] (PMID 23196670)
- 2-methyl-2H-pyrazole-3-carboxylic acid (2-methyl-4-o-tolylazophenyl)amide inhibits the reaction [Tetrachlorodibenzodioxin results in increased expression of FST mRNA] (PMID 23196670)
- 2-methyl-2H-pyrazole-3-carboxylic acid (2-methyl-4-o-tolylazophenyl)amide inhibits the reaction [Tetrachlorodibenzodioxin results in increased expression of HBEGF mRNA] (PMID 23196670)
- 2-methyl-2H-pyrazole-3-carboxylic acid (2-methyl-4-o-tolylazophenyl)amide inhibits the reaction [isovitexin inhibits the reaction [TNF protein results in increased expression of IL1B protein]] (PMID 37263555)
- 2-methyl-2H-pyrazole-3-carboxylic acid (2-methyl-4-o-tolylazophenyl)amide inhibits the reaction [isovitexin inhibits the reaction [TNF protein results in increased expression of IL6 protein]] (PMID 37263555)
- 2-methyl-2H-pyrazole-3-carboxylic acid (2-methyl-4-o-tolylazophenyl)amide inhibits the reaction [Indican results in increased phosphorylation of MAPK1 protein] (PMID 38670245)
- 2-methyl-2H-pyrazole-3-carboxylic acid (2-methyl-4-o-tolylazophenyl)amide inhibits the reaction [Tetrachlorodibenzodioxin results in increased expression of NFE2L2 mRNA] (PMID 23196670)
- 2-methyl-2H-pyrazole-3-carboxylic acid (2-methyl-4-o-tolylazophenyl)amide inhibits the reaction [isovitexin inhibits the reaction [TNF protein results in increased expression of NFKBIA protein]] (PMID 37263555)
- 2-methyl-2H-pyrazole-3-carboxylic acid (2-methyl-4-o-tolylazophenyl)amide inhibits the reaction [Benzo(a)pyrene results in increased expression of NOS2 protein] (PMID 26086121)
- 2-methyl-2H-pyrazole-3-carboxylic acid (2-methyl-4-o-tolylazophenyl)amide inhibits the reaction [Phenobarbital promotes the reaction [Benzo(a)pyrene results in increased expression of NR1I3 mRNA]] (PMID 25489928)
- 2-methyl-2H-pyrazole-3-carboxylic acid (2-methyl-4-o-tolylazophenyl)amide inhibits the reaction [isovitexin inhibits the reaction [TNF protein results in decreased expression of OCLN protein]] (PMID 37263555)
- 2-methyl-2H-pyrazole-3-carboxylic acid (2-methyl-4-o-tolylazophenyl)amide inhibits the reaction [3,4,5,3',4'-pentachlorobiphenyl results in decreased expression of PCK1 mRNA] (PMID 26396156)
- 2-methyl-2H-pyrazole-3-carboxylic acid (2-methyl-4-o-tolylazophenyl)amide inhibits the reaction [isovitexin inhibits the reaction [TNF protein results in increased expression of RELA protein]] (PMID 37263555)
- 2-methyl-2H-pyrazole-3-carboxylic acid (2-methyl-4-o-tolylazophenyl)amide inhibits the reaction [Benzo(a)pyrene results in increased expression of SLC13A5 mRNA] (PMID 26303333)
- 2-methyl-2H-pyrazole-3-carboxylic acid (2-methyl-4-o-tolylazophenyl)amide inhibits the reaction [Tetrachlorodibenzodioxin results in increased expression of TIPARP mRNA] (PMID 29738842)
- 2-methyl-2H-pyrazole-3-carboxylic acid (2-methyl-4-o-tolylazophenyl)amide inhibits the reaction [isovitexin inhibits the reaction [TNF protein results in decreased expression of TJP1 protein]] (PMID 37263555)
- 2-methyl-2H-pyrazole-3-carboxylic acid (2-methyl-4-o-tolylazophenyl)amide inhibits the reaction [Phenobarbital promotes the reaction [Benzo(a)pyrene results in increased expression of UGT1A6 mRNA]] (PMID 25489928)
- 2-methyl-2H-pyrazole-3-carboxylic acid (2-methyl-4-o-tolylazophenyl)amide inhibits the reaction [Phenobarbital promotes the reaction [Benzo(a)pyrene results in increased expression of UGT1A8 mRNA]] (PMID 25489928)
- 2-methyl-2H-pyrazole-3-carboxylic acid (2-methyl-4-o-tolylazophenyl)amide inhibits the reaction [Benzo(a)pyrene promotes the reaction [Phenobarbital results in increased expression of UGT1A9 mRNA]] (PMID 25489928)
- 2-methyl-2H-pyrazole-3-carboxylic acid (2-methyl-4-o-tolylazophenyl)amide inhibits the reaction [Phenobarbital promotes the reaction [Benzo(a)pyrene results in increased expression of UGT1A9 mRNA]] (PMID 25489928)

Effects on cell and tissue processes:
- 2-methyl-2H-pyrazole-3-carboxylic acid (2-methyl-4-o-tolylazophenyl)amide inhibits the reaction [Tetrachlorodibenzodioxin results in decreased apoptotic process], in Hepatocytes, Cells, Cultured (PMID 19520675)
- 2-methyl-2H-pyrazole-3-carboxylic acid (2-methyl-4-o-tolylazophenyl)amide inhibits the reaction [Benzo(a)pyrene affects nitric oxide biosynthetic process], in Liver, Epithelial Cells, Cell Line (PMID 26086121)
- 2-methyl-2H-pyrazole-3-carboxylic acid (2-methyl-4-o-tolylazophenyl)amide inhibits the reaction [3,4,5,3',4'-pentachlorobiphenyl results in decreased osteoblast differentiation], in Femur, Bone Marrow, Mesenchymal Stem Cells, Cells, Cultured (PMID 31820026)
- 2-methyl-2H-pyrazole-3-carboxylic acid (2-methyl-4-o-tolylazophenyl)amide inhibits the reaction [1,2,5,6-dibenzanthracene results in increased positive regulation of apoptotic process], in Hepatocytes (PMID 31368503)
- 2-methyl-2H-pyrazole-3-carboxylic acid (2-methyl-4-o-tolylazophenyl)amide inhibits the reaction [Benzo(a)pyrene results in increased positive regulation of apoptotic process], in Hepatocytes (PMID 31368503)
- 2-methyl-2H-pyrazole-3-carboxylic acid (2-methyl-4-o-tolylazophenyl)amide promotes the reaction [Lipopolysaccharides results in increased positive regulation of cell population proliferation], in Spleen, B-Lymphocytes (PMID 27590929)
- AHR gene mutant form inhibits the reaction [2-methyl-2H-pyrazole-3-carboxylic acid (2-methyl-4-o-tolylazophenyl)amide promotes the reaction [Lipopolysaccharides results in increased positive regulation of cell population proliferation]], in Spleen, B-Lymphocytes (PMID 27590929)
- 2-methyl-2H-pyrazole-3-carboxylic acid (2-methyl-4-o-tolylazophenyl)amide inhibits the reaction [N-(1,3-dimethylbutyl)-N'-phenyl-p-phenylenediamine quinone results in increased positive regulation of cellular senescence], in Embryo, Mammalian, Myocytes, Cardiac, Cell Line (PMID 38604309)
- 2-methyl-2H-pyrazole-3-carboxylic acid (2-methyl-4-o-tolylazophenyl)amide inhibits the reaction [1,2,5,6-dibenzanthracene results in increased positive regulation of exosomal secretion], in Hepatocytes (PMID 31368503)
- 2-methyl-2H-pyrazole-3-carboxylic acid (2-methyl-4-o-tolylazophenyl)amide inhibits the reaction [Benzo(a)pyrene results in increased positive regulation of exosomal secretion], in Hepatocytes (PMID 31368503)
- 2-methyl-2H-pyrazole-3-carboxylic acid (2-methyl-4-o-tolylazophenyl)amide promotes the reaction [Lipopolysaccharides results in increased positive regulation of immunoglobulin production], in Spleen, B-Lymphocytes (PMID 27590929)
- AHR gene mutant form inhibits the reaction [2-methyl-2H-pyrazole-3-carboxylic acid (2-methyl-4-o-tolylazophenyl)amide promotes the reaction [Lipopolysaccharides results in increased positive regulation of immunoglobulin production]], in Spleen, B-Lymphocytes (PMID 27590929)
- 2-methyl-2H-pyrazole-3-carboxylic acid (2-methyl-4-o-tolylazophenyl)amide inhibits the reaction [Indican results in increased positive regulation of reactive oxygen species biosynthetic process], in Myocytes, Cardiac, Cells, Cultured (PMID 38670245)
- 2-methyl-2H-pyrazole-3-carboxylic acid (2-methyl-4-o-tolylazophenyl)amide inhibits the reaction [[N-(1,3-dimethylbutyl)-N'-phenyl-p-phenylenediamine quinone results in increased positive regulation of reactive oxygen species biosynthetic process] which results in increased abundance of Reactive Oxygen Species], in Embryo, Mammalian, Myocytes, Cardiac, Cell Line, Mitochondria (PMID 38604309)
- 2-methyl-2H-pyrazole-3-carboxylic acid (2-methyl-4-o-tolylazophenyl)amide inhibits the reaction [Benzo(a)pyrene affects regulation of mitochondrial membrane potential], in Liver, Epithelial Cells, Cell Line (PMID 26086121)
